ACOX1 (Homo sapiens): relations recorded in HumanCyc
Pathway Commons derived these pairs by rule from the database's reactions. Any PMIDs belong to those reactions, and may not test the pair.

ACOX1 catalyses a step that precedes the step catalysed by CAT [PMID 1657986, 1999334, 3755525, 3821403, 7649996, 7775433 and 35 more]; EPX [PMID 17458872]; GPX1 [PMID 5549561, 8204670, 17458872]; GPX2 [PMID 8428933, 17458872]; GPX3 [PMID 3619451, 3668526, 17458872]; GPX5 [PMID 17458872]; GPX6 [PMID 17458872]; GPX7 [PMID 17458872, 22157330]; GPX8 [PMID 17458872]; LPO [PMID 17458872]; PRDX1 [PMID 17458872]; PRDX2 [PMID 17458872]; PXDN [PMID 17458872]; PXDNL [PMID 17458872]; TPO [PMID 17458872].